TENM3 (odz, odd Oz/ten-m homolog 3 (Drosophila))
Signalling relations curated in SPIKE. Organism: Homo sapiens.

Interacts with: SMAD4 (Y2H) [PMID 15231748]